Organism: Gallus gallus

Steps in order:

(1) Phosphorylation of MKK3/MKK6 by activated TAK1
2 ATP + MKK3/MKK6 -> 2 ADP + phospho MKK3/ phospho MKK6
Takes place in: cytosol
Catalyst: Activated chicken TAK1 complexes, protein serine/threonine kinase activity (active unit: phosphorylated TAK1 (MAP3K7)) (EC 2.7.11.-)
MKK3 and MKK6 are two closely related dual-specificity protein kinases that activate p38 MAP kinase. MKK3 and MKK6 both phosphorylate and activate p38 MAP kinase at its activation site Thr-Gly-Tyr but do not phosphorylate or activate Erk1/2 or SAPK/JNK. MKK3 and MKK6 are both activated by different forms of cellular stress and inflammatory cytokines. Activation of MKK3 and MKK6 occurs through phosphorylation of serine and threonine residues at the typical Ser-Xaa-Ala-Xaa-Thr motif in their activation loop. Residues involved in activation of these protein kinases correspond to human sites Ser189 and Thr193 for MKK3 and Ser207 and Thr211 for MKK6.
Since there is no data for chicken MKK6, this hypothetical chicken protein is annotated in the chicken p38 pathway as homolog of well characterized human MKK6.
Where:
  MKK3/MKK6 = any of MKK3 (RCJMB04_8f10), MKK6
  phospho MKK3/ phospho MKK6 = any of phosphorylated MKK3 (RCJMB04_8f10), phosphorylated MKK6
  phosphorylated MKK3 (RCJMB04_8f10): with O-phospho-L-serine at 129, O-phospho-L-threonine at 133
  Activated chicken TAK1 complexes = any of pUB-TRAF6:TAB2:TAB3:TAB1:free K63-pUb chain:phospho TAK1, p-IRAK2: pUb_oligo TRAF6 : phospho TAK1 :TAB1 : TAB2/TAB3 : K63linked free pUb chain
  pUB-TRAF6:TAB2:TAB3:TAB1:free K63-pUb chain:phospho TAK1 = complex of 2 K63_polyubiquitin chain, 2 pUb_TRAF6, 2 TAB2 (ENSGALP00000020155), 2 TAB3 (MAP3K7IP3), 2 TAB1 (RCJMB04_15c17), 2 phosphorylated TAK1 (MAP3K7)
  pUb_TRAF6 = complex of TRAF6, K63_polyubiquitin chain
  phosphorylated TAK1 (MAP3K7): with 2 x O-phospho-L-threonine
  p-IRAK2: pUb_oligo TRAF6 : phospho TAK1 :TAB1 : TAB2/TAB3 : K63linked free pUb chain = complex of 2 free K63_polyubiquitin chain, 2 TAB1 (RCJMB04_15c17), 2 chicken TAB2/TAB3, pUb oligo TRAF6 : p-IRAK2, 2 phosphorylated TAK1 (MAP3K7)
  chicken TAB2/TAB3 = any of TAB2 (ENSGALP00000020155), TAB3 (MAP3K7IP3)
  pUb oligo TRAF6 : p-IRAK2 = complex of phosphorylated IRAK2 (RCJMB04_29d24), 3 K63 linked pUb TRAF6
  phosphorylated IRAK2 (RCJMB04_29d24): with 2 x phosphorylated residue
  K63 linked pUb TRAF6 = complex of K63-linked Ub TRAF6, K63 polyubiquitin chain
  K63-linked Ub TRAF6: with ubiquitinylated lysine
PMID: 15837794, 16186825, 8533096
Follows, from another pathway: Activation of recruited TAK1 within the complex p-IRAK2: pUb-TRAF6:TAB2/TAB3:TAB1:TAK1; Activation of recruited TAK1
Leads to: step 2

(2) activated MAPK3/MAPK6 migrates to nucleus
phospho MKK3/ phospho MKK6 [cytosol] -> phospho MKK3/ phospho MKK6 [nucleoplasm]
The p38 activators MKK3 (MAP2K3) and MKK6 (MAP2K6) were present in both the nucleus and the cytoplasm, consistent with a role in activating p38 in the nucleus.
PMID: 9768359, 7535770
Leads to: step 3

(3) activated chicken MKK3/MKK6 phosphorylates p38 MAPK complexed with MAPKAPK2 or MAPKAPK3
p38 MAPK : MAPKAPK 2 or MAPKAPK3 + 2 ATP -> 2 ADP + phospho -p38 MAPK : MAPKAPK 2 or MAPKAPK3
Takes place in: nucleoplasm
Catalyst: phospho MKK3/ phospho MKK6, protein serine/threonine/tyrosine kinase activity (active unit: phosphorylated MKK3 (RCJMB04_8f10), phosphorylated MKK6) (EC 2.7.12.1)
The MAPK level components of this cascade are p38MAPK-alpha, -beta, -gamma and -sigma. All of those isoforms are activated by phosphorylation of the Thr and Tyr in the Thr-Gly-Tyr motif in their activation loops.
Where:
  p38 MAPK : MAPKAPK 2 or MAPKAPK3 = complex of p38 MAP kinase, MAPKAPK2 and/or MAPKAPK3
  p38 MAP kinase = any of MAPK11 (RCJMB04_25f21), MAPK12, MAPK13, MAPK14
  MAPKAPK2 and/or MAPKAPK3 = any of MAPKAPK2, MAPKAPK3
  phospho -p38 MAPK : MAPKAPK 2 or MAPKAPK3 = complex of phospho_p38 MAP kinase, MAPKAPK2 and/or MAPKAPK3
  phospho_p38 MAP kinase = any of phosphorylated MAPK11 (RCJMB04_25f21), phosphorylated MAPK12, phosphorylated MAPK13, phosphorylated MAPK14
  phosphorylated MAPK11 (RCJMB04_25f21): with O-phospho-L-threonine at 180, O4'-phospho-L-tyrosine at 182
  phosphorylated MAPK12: with O-phospho-L-threonine, O4'-phospho-L-tyrosine
  phosphorylated MAPK13: with O-phospho-L-threonine, O4'-phospho-L-tyrosine
  phosphorylated MAPK14: with O-phospho-L-threonine, O4'-phospho-L-tyrosine
PMID: 8622669, 7535770
Leads to: step 4

(4) Active p38 MAPK phosphorylates MAPKAPK2 or 3
3 ATP + phospho -p38 MAPK : MAPKAPK 2 or MAPKAPK3 -> phospho -p38 MAPK : phospho- MAPKAPK 2 or phospho MAPKAPK3 + 3 ADP
Takes place in: nucleoplasm
Catalyst: phospho -p38 MAPK : MAPKAPK 2 or MAPKAPK3, protein serine/threonine/tyrosine kinase activity (active unit: phospho_p38 MAP kinase) (EC 2.7.12.1)
Inhibited by: MAPK phosphatases
Human p38 MAPK alpha forms a complex with MK2 even when the signaling pathway is not activated. This heterodimer is found mainly in the nucleus. The crystal structure of the unphosphorylated p38alpha-MK2 heterodimer was determined. The C-terminal regulatory domain of MK2 binds in the docking groove of p38 MAPK alpha, and the ATP-binding sites of both kinases are at the heterodimer interface (ter Haar et al. 2007).
Upon activation, p38 MAPK alpha activates MK2 by phosphorylating Thr-222, Ser-272, and Thr-334 (Ben-Levy et al. 1995).
The phosphorylation of MK2 at Thr-334 attenuates the affinity of the binary complex MK2:p38 alpha by an order of magnitude and leads to a large conformational change of an autoinhibitory domain in MK2. This conformational change unmasks not only the MK2 substrate-binding site but also the MK2 nuclear export signal (NES) thus leading to the MK2:p38 alpha translocation from the nucleus to the cytoplasm. Cytoplasmic active MK2 then phosphorylates downstream targets such as the heat-shock protein HSP27 and tristetraprolin (TTP) (Meng et al. 2002, Lukas et al. 2004, White et al. 2007).
MAPKAPK (MAPK-activated protein) kinase 3 (MK3, also known as 3pK) has been identified as the second p38 MAPK-activated kinase that is stimulated by different stresses (McLaughlin et al. 1996; Sithanandam et al. 1996; reviewed in Gaestel 2006). MK3 shows 75% sequence identity to MK2 and, like MK2, is activated by p38 MAPK alpha and p38 MAPK beta. MK3 phosphorylates peptide substrates with kinetic constants similar to MK2 and phosphorylates the same serine residues in HSP27 at the same relative rates as MK2 (Clifton et al. 1996) indicating an identical phosphorylation-site consensus sequence. Hence, it is assumed that its substrate spectrum is either identical to or at least overlapping with MK2.
Where:
  phospho -p38 MAPK : phospho- MAPKAPK 2 or phospho MAPKAPK3 = complex of phospho MAPKAPK2 and/or phospho MAPKAPK3, phospho_p38 MAP kinase
  phospho MAPKAPK2 and/or phospho MAPKAPK3 = any of phosphorylated MAPKAPK2, phosphorylated MAPKAPK3
  phosphorylated MAPKAPK2: with O-phospho-L-serine, 2 x O-phospho-L-threonine
  phosphorylated MAPKAPK3: with O-phospho-L-serine, 2 x O-phospho-L-threonine
  MAPK phosphatases = any of MKP1, DUSP4(1-375), MKP3(1-382), MKP5 (RCJMB04_18i8), DUSP16, DUSP3, DUSP5, DUSP8, DUSP14
PMID: 12171911, 15287722, 17255097, 17395714, 8846784
Leads to: step 5

(5) Nuclear export of p38 MAPK mediated by its substrate MAPKAPK2 or 3
phospho -p38 MAPK : phospho- MAPKAPK 2 or phospho MAPKAPK3 [nucleoplasm] -> phospho -p38 MAPK : phospho- MAPKAPK 2 or phospho-MAPKAPK3 [cytosol]
p38 MAPK alpha does not have a nuclear export signal (NES) and cannot leave the nucleus by itself, but rather needs to be associated with MAP kinase-activated protein kinase 2 (MAPKAPK2 or MK2). The NES of MAPKAPK2 facilitates the transport of both kinases from the nucleus to the cytoplasm but only after MK2 has been phosphorylated by p38alpha.
p38 MAPK alpha phosphorylates MK2 at Thr222, Ser272, and Thr334. The phosphorylation of Thr334 but not the kinase activity of MK2 has been demonstrated to be critical for the nuclear export of the p38 alpha - MK2 complex. Phosphorylation of Thr334 is believed to induce a conformational change in the complex exposing NES prior to interaction with the leptomycin B-sensitive nuclear export receptor.
Where:
  phospho -p38 MAPK : phospho- MAPKAPK 2 or phospho-MAPKAPK3 = complex of phospho MAPKAPK2 and/or phospho MAPKAPK3, phospho_p38 MAP kinase
PMID: 12171911, 9768359

Genes (22): DUSP14, DUSP16, DUSP3, DUSP4, DUSP5, DUSP8, ENSGALP00000020155, MAP3K7, MAP3K7IP3, MAPK12, MAPK13, MAPK14, MAPKAPK2, MAPKAPK3, MKP1, MKP3, RCJMB04_15c17, RCJMB04_18i8, RCJMB04_25f21, RCJMB04_29d24, RCJMB04_8f10, TRAF6

Pathway: Activated TAK1 mediates p38 MAP kinase phosphorylation
Reactome R-GGA-437980; GO: p38MAPK cascade (GO:0038066)

Parent pathway: MAPK activation in TLR cascade

p38 mitogen-activated protein kinase (MAPK) belongs to a highly conserved family of serine/threonine protein kinases.
The p38 MAPK-dependent signaling cascade is activated by pro-inflammatory or stressful stimuli such as ultraviolet radiation, oxidative injury, heat shock, cytokines, and other pro-inflammatory stimuli. p38 MAPK exists as four isoforms (alpha, beta, gamma, and delta). Of these, p38alpha and p38beta are ubiquitously expressed while p38gamma and p38delta are differentially expressed depending on tissue type. Each isoform is activated by upstream kinases including MAP kinase kinases (MKK) 3, 4, and 6, which in turn are phosphorylated by activated TAK1 at the typical Ser-Xaa-Ala-Xaa-Thr motif in their activation loops.
Once p38 MAPK is phosphorylated it activates numerous downstream substrates, including MAPK-activated protein kinase-2 and 3 (MAPKAPK-2 or 3) and mitogen and stress-activated kinase-1/2 (MSK1/2). MAPKAPK-2/3 and MSK1/2 function to phosphorylate heat shock protein 27 (HSP27) and cAMP-response element binding protein transcriptional factor, respectively. Other transcription factors, including activating transcription factor 2, Elk, CHOP/GADD153, and myocyte enhancer factor 2, are known to be regulated by these kinases.
PMID: 12471242, 8622669, 15686620, 8761479, 16186825, 15837794, 9162092